Organism: Salmonella heidelberg (strain SL476)

Regulator: HTH-type transcriptional repressor PurR, gene purR (SeHA_C1563), UniProt B4TH70
  Function: Is the main repressor of the genes involved in the de novo synthesis of purine nucleotides, regulating purB, purC, purEK, purF, purHD, purL, purMN and guaBA expression. PurR is allosterically activated to bind its cognate DNA by binding the purine corepressors, hypoxanthine or guanine, thereby effecting transcription repression.

Pathway: purine nucleotide biosynthesis (purine metabolism) in Salmonella heidelberg (strain SL476).
